Peptidoglycan recycling in Salmonella enteritidis PT4 (strain P125109)

Class: Cell wall biogenesis

Member: Anhydro-N-acetylmuramic acid kinase, gene anmK (SEN1601), UniProt B5QV13, EC 2.7.1.170
  1,6-anhydro-N-acetyl-beta-muramate + ATP + H2O = N-acetyl-D-muramate 6-phosphate + ADP + H(+) [RHEA:24952]
  Evidence for the pathway: by sequence model
Member: N-acetylmuramic acid 6-phosphate etherase, gene murQ (SEN2551), UniProt B5QTT8, EC 4.2.1.126
  N-acetyl-D-muramate 6-phosphate + H2O = N-acetyl-D-glucosamine 6-phosphate + (R)-lactate [RHEA:26410]
  Evidence for the pathway: by sequence model
Member: N-acetyl-D-glucosamine kinase, gene nagK (SEN1829), UniProt B5QXB6, EC 2.7.1.59
  N-acetyl-D-glucosamine + ATP = N-acetyl-D-glucosamine 6-phosphate + ADP + H(+) [RHEA:17417]
  Evidence for the pathway: by sequence model
Member: Beta-hexosaminidase, gene nagZ (SEN1840), UniProt B5QXC7, EC 3.2.1.52
  Hydrolysis of terminal non-reducing N-acetyl-D-hexosamine residues in N-acetyl-beta-D-hexosaminides.
  Location: Cytoplasm
  Function: Plays a role in peptidoglycan recycling by cleaving the terminal beta-1,4-linked N-acetylglucosamine (GlcNAc) from peptide-linked peptidoglycan fragments, giving rise to free GlcNAc, anhydro-N-acetylmuramic acid and anhydro-N-acetylmuramic acid-linked peptides.
  Evidence for the pathway: by sequence model
